Reaction: a non-glutamylated glutamyl acceptor + agaritine = 4-(hydroxymethyl)phenylhydrazine + N5-Alkylglutamine
Not balanced or not checked.
Compounds:
- a non-glutamylated glutamyl acceptor (MNXM19925; metacycM:Non-Glutamylated-Glutamyl-Acceptors), H5N*, charge 0, SMILES [H]N([H])[*]([H])([H])[H]
- agaritine (MNXM8260; chebi:15336), C12H17N3O4, charge 0, SMILES N[C@@H](CCC(=O)NNC1=CC=C(CO)C=C1)C(=O)O
- 4-(hydroxymethyl)phenylhydrazine (MNXM6865; chebi:16131), C7H10N2O, charge 0, SMILES NNC1=CC=C(CO)C=C1
- N5-Alkylglutamine (MNXM731866; chebi:7395), C5H9N2O3*, charge 0, SMILES [*]NC(=O)CC[C@H](N)C(=O)O

The same reaction in each source database:
- MetaCyc: agaritine + a non-glutamylated glutamyl acceptor => 4-hydroxymethylphenylhydrazine + a gamma-glutamylated glutamyl acceptor

Names: agaritine gamma-glutamyltransferase
EC numbers: 2.3.2.9 (agaritine gamma-glutamyltransferase)
Source identifiers: MetaCyc AGARITINE-GAMMA-GLUTAMYLTRANSFERASE-RXN
MetaNetX MNXR115675
